MNXR186997: reaction in the MetaNetX namespace

Reaction: strictosidine aglycone = (-)-tabersonine
Not balanced or not checked.
Compounds:
- strictosidine aglycone (MNXM3362; chebi:58012), C21H25N2O4, charge 1, SMILES C=C[C@H]1[C@H](O)OC=C(C(=O)OC)[C@H]1C[C@@H]1[NH2+]CCC2=C1NC1=C2C=CC=C1
- (-)-tabersonine (MNXM728250; chebi:57893), C21H25N2O2, charge 1, SMILES CC[C@]12C=CC[NH+]3CC[C@@]4(C5=CC=CC=C5NC4=C(C(=O)OC)C1)[C@@H]32

The same reaction in each source database:
- ModelSEED rxn46658: Strictosidine aglycone = Tabersonine
